A biosynthetic gene cluster
Organism: Nonomuraea sp. MJM5123 (NCBI taxon 1562372)
Biosynthetic class: NRPS, Type I
Locus: KJ144825.1
Annotation: completeness unknown, quality questionable.

Genes, in cluster order
- AIW58896.1 (447 aa, + strand): cytochrome P450 monooxygenase. predicted role: biosynthetic, additional; domains p450
- AIW58897.1 (368 aa, - strand): hypothetical protein
- AIW58898.1 (333 aa, - strand): O-methyltransferase. predicted role: biosynthetic, additional
- AIW58899.1 (276 aa, - strand): putative ABC transporter. predicted role: transport
- AIW58900.1 (291 aa, - strand): hypothetical protein. predicted role: transport
- AIW58901.1 (233 aa, - strand): hypothetical protein
- AIW58902.1 (431 aa, - strand): hypothetical protein
- AIW58895.1 (362 aa, - strand): putative ATPase AAA
- AIW58894.1 (78 aa, - strand): hypothetical protein
- AIW58893.1 (72 aa, - strand): MbtH-like protein. predicted role: biosynthetic, additional
- AIW58892.1 (15259 aa, - strand): non-ribosomal peptide synthetase. predicted role: biosynthetic; domain order AMP-binding - nMT - PCP - Condensation_LCL - AMP-binding - PCP - Condensation_LCL - AMP-binding - nMT - PCP - Condensation_LCL - AMP-binding - PCP - Condensation_LCL - AMP-binding - nMT - PCP - Condensation_LCL - AMP-binding - PCP - Condensation_LCL - AMP-binding - nMT - PCP - Condensation_LCL - AMP-binding - PCP - Condensation_LCL - AMP-binding - nMT - PCP - Condensation_LCL - AMP-binding - nMT - PCP - Condensation_LCL - AMP-binding - PCP - Condensation_LCL - AMP-binding - PCP - Condensation_LCL - AMP-binding - PCP - Thioesterase
- AIW58891.1 (892 aa, + strand): putative serine/threonine protein kinase. predicted role: biosynthetic; domains Pkinase, LANC_like
- AIW58890.1 (66 aa, - strand): hypothetical protein
- AIW58889.1 (145 aa, - strand): hypothetical protein
- AIW58888.1 (67 aa, + strand): hypothetical protein
- AIW58887.1 (267 aa, + strand): LmbU and CloE-like protein. predicted role: biosynthetic; domains LmbU
- AIW58884.1 (111 aa, + strand): hypothetical protein
- AIW58885.1 (608 aa, - strand): hypothetical protein. predicted role: other
- AIW58886.1 (343 aa, - strand): hypothetical protein. predicted role: other

Assembly line
Modules named Unk have no recorded position, so they may be out of order or listed twice.
Module Unk01 on AIW58892.1 (NRPS type1): adenylation selecting valine [Structure-based inference [PMID 25409285]]
Module Unk02 on AIW58892.1 (NRPS type1): adenylation selecting valine [Structure-based inference [PMID 25409285]]
Module Unk03 on AIW58892.1 (NRPS type1): adenylation selecting allo-isoleucine, isoleucine [Structure-based inference [PMID 25409285]]
Module Unk04 on AIW58892.1 (NRPS type1): adenylation selecting threonine [Structure-based inference [PMID 25409285]]
Module Unk05 on AIW58892.1 (NRPS type1): adenylation selecting threonine [Structure-based inference [PMID 25409285]]
Module Unk06 on AIW58892.1 (NRPS type1): adenylation selecting valine [Structure-based inference [PMID 25409285]]
Module Unk07 on AIW58892.1 (NRPS type1): adenylation selecting leucine [Structure-based inference [PMID 25409285]]
Module Unk08 on AIW58892.1 (NRPS type1): adenylation selecting valine [Structure-based inference [PMID 25409285]]
Module Unk09 on AIW58892.1 (NRPS type1): adenylation selecting valine [Structure-based inference [PMID 25409285]]
Module Unk10 on AIW58892.1 (NRPS type1): adenylation selecting tryptophan [Structure-based inference [PMID 25409285]]
Module Unk11 on AIW58892.1 (NRPS type1): adenylation selecting valine [Structure-based inference [PMID 25409285]]
Module Unk12 on AIW58892.1 (NRPS type1): adenylation selecting phenylalanine [Structure-based inference [PMID 25409285]]
Module Unk13 on AIW58892.1 (NRPS type1): adenylation selecting valine [Structure-based inference [PMID 25409285]]

References: doi:10.1021/ol5026603, PMID 25409285

This cluster makes ecumicin (MIBiG BGC0001582).

Compounds
- ecumicin: C83H134N14O17, 1599.0051 Da; SMILES [H][C@]1(NC(=O)[C@@H](NC(=O)[C@H](CC2=CNC3=CC=CC(OC)=C23)N(C)C(=O)[C@H](C(C)C)N(C)C(=O)[C@@H](NC(=O)[C@H](CC(C)C)N(C)C(=O)[C@@H](NC(=O)[C@]([H])([C@@H](C)O)N(C)C(=O)[C@@H](NC(=O)[C@H]([C@H](C)CC)N(C)C(=O)[C@@H](NC(=O)[C@H](C(C)C)N(C)C)C(C)C)[C@@H](C)OC(=O)[C@@H](NC1=O)C(C)C)C(C)C)C(C)C)C(C)C)[C@H](O)C1=CC=CC=C1; database ids npatlas:NPA04733